RHEA:24044: protocatechuate 4,5-dioxygenase

Enzyme classification: EC 1.13.11.8, protocatechuate 4,5-dioxygenase
Equation: 3,4-dihydroxybenzoate + O2 = 4-carboxy-2-hydroxy-cis,cis-muconate 6-semialdehyde + H(+)
Left side:
- 3,4-dihydroxybenzoate: CHEBI:36241; formula C7H5O4, charge -1; SMILES O=C([O-])c1ccc(O)c(O)c1
- O2 [dioxygen]: CHEBI:15379; formula O2, charge 0; SMILES O=O
Right side:
- 4-carboxy-2-hydroxy-cis,cis-muconate 6-semialdehyde [4-carboxy-2-hydroxy-cis,cis-muconate 6-semialdehyde(2−)]: CHEBI:58358; formula C7H4O6, charge -2; SMILES O=C/C=C(\C=C(\O)C(=O)[O-])C(=O)[O-]
- H(+) [hydron]: CHEBI:15378; formula H, charge 1; SMILES [H+]
Reaction SMILES (left to right): O=C([O-])C1=CC(O)=C(O)C=C1.O=O>>O=C/C=C(\C=C(\O)C(=O)[O-])C(=O)[O-].[H+]
Status: approved, chemically balanced.
Gene Ontology function: GO:0018579 protocatechuate 4,5-dioxygenase activity
Cross-references: MetaCyc PROTOCATECHUATE-45-DIOXYGENASE-RXN; KEGG R01632

Enzymes curated in Swiss-Prot (2 proteins, 1 organisms):
- Sphingobium sp. (strain NBRC 103272 / SYK-6): ligA, Protocatechuate 4,5-dioxygenase alpha chain (P22635); ligB, Protocatechuate 4,5-dioxygenase beta chain (P22636)

Literature: PMID:10467151, PMID:5048285
